Organism: Homo sapiens
Source: CollecTRI2
Regulator class: transcription cofactor
Content: signed links from curated resources and from text mining of abstracts (ExTRI2); counts in brackets are statements of an increase or a decrease

Activated targets (14):
- ALOX5AP (arachidonate 5-lipoxygenase activating protein): ExTRI2; PMID 20448047
- BCAR1 (BCAR1 scaffold protein, Cas family member): ExTRI2, TRRUST, SIGNOR (5 up, 0 down); PMID 22431919
- CHI3L1 (chitinase 3 like 1): ExTRI2; PMID 37121124
- DDX19A (DEAD-box helicase 19A): ExTRI2; PMID 22560733
- FN1 (fibronectin 1): ExTRI2; PMID 15608673
- HIF1A (hypoxia inducible factor 1 subunit alpha): ExTRI2; PMID 20448047
- IGF2 (insulin like growth factor 2): ExTRI2; PMID 32216968
- IL2 (interleukin 2): ExTRI2 (3 up, 0 down); PMID 17142725
- NOLC1 (nucleolar and coiled-body phosphoprotein 1): ExTRI2 (2 up, 0 down); PMID 22431919
- PPP1R1B (protein phosphatase 1 regulatory inhibitor subunit 1B): ExTRI2 (3 up, 0 down); PMID 24204683
- RAB1A (RAB1A, member RAS oncogene family): ExTRI2; PMID 35128413
- RBL2 (RB transcriptional corepressor like 2): TRRUST; PMID 22431919
- SON (SON DNA and RNA binding protein): ExTRI2; PMID 22560733
- TNFSF10 (TNF superfamily member 10): ExTRI2, SIGNOR (5 up, 5 down); PMID 22128144, 23416169, 22806638

Repressed targets (18):
- CDKN1A (cyclin dependent kinase inhibitor 1A): ExTRI2; PMID 9722618
- CLEC7A (C-type lectin domain containing 7A): ExTRI2; PMID 19365618
- COL1A2 (collagen type I alpha 2 chain): ExTRI2; PMID 19888474
- EGR1 (early growth response 1): ExTRI2, SIGNOR (4 up, 23 down); PMID 20506119, 9730695, 30845713, 32216968, 11567222, 17174939, 8668170, 19706684 and 12 more
- EGR2 (early growth response 2): ExTRI2, SIGNOR (1 up, 8 down); PMID 20506119, 16136673, 8668170, 19706684, 10654606, 11111043
- EGR3 (early growth response 3): ExTRI2, SIGNOR (0 up, 5 down); PMID 20506119, 19706684, 11111043
- F3 (coagulation factor III, tissue factor): ExTRI2 (0 up, 3 down); PMID 12427750, 11327726
- FGF2 (fibroblast growth factor 2): ExTRI2; PMID 9774344
- GFI1 (growth factor independent 1 transcriptional repressor): SIGNOR (0 up, 3 down); PMID 16923394
- ID2 (inhibitor of DNA binding 2): ExTRI2 (0 up, 2 down); PMID 18456662, 17631285, 22842221
- ITGA2 (integrin subunit alpha 2): ExTRI2; PMID 27067054
- MYC (MYC proto-oncogene, bHLH transcription factor): ExTRI2; PMID 33980611
- PPARG (peroxisome proliferator activated receptor gamma): ExTRI2 (1 up, 1 down); PMID 12457461, 33887215
- PRX (periaxin): ExTRI2; PMID 12799134
- RRAD (RRAD, Ras related glycolysis inhibitor and calcium channel regulator): ExTRI2; PMID 16574654, 18456662
- SPP1 (secreted phosphoprotein 1): ExTRI2; PMID 25401279
- TGFB1 (transforming growth factor beta 1): ExTRI2; PMID 11327726
- VEGFA (vascular endothelial growth factor A): ExTRI2 (1 up, 1 down); PMID 35205812, 20489156

Targets with no sign in the literature, given a positive sign by the database's default rules (9):
- IRF8 (interferon regulatory factor 8): ExTRI2; PMID 29152069
- ID4 (inhibitor of DNA binding 4): ExTRI2; PMID 18456662
- WT1 (WT1 transcription factor): ExTRI2; PMID 29152069
- NEDD4 (NEDD4 E3 ubiquitin protein ligase): ExTRI2; PMID 33176158, 35128413
- TNF (tumor necrosis factor): ExTRI2; PMID 23416169
- RAF1 (Raf-1 proto-oncogene, serine/threonine kinase): ExTRI2; PMID 1697668
- STAT6 (signal transducer and activator of transcription 6): ExTRI2; PMID 24807787, 9126479
- MMP2 (matrix metallopeptidase 2): ExTRI2; PMID 30845713
- MMP9 (matrix metallopeptidase 9): ExTRI2; PMID 30845713

Regulator: NAB2 (NGFI-A binding protein 2)
